5'-S-Methyl-5'-thioinosine (cpd21032) in ModelSEED biochemistry

formula C11H14N4O4S, charge 0, mass 298.0; SMILES CSC[C@H]1O[C@@H](n2cnc3c(=O)[nH]cnc32)[C@H](O)[C@@H]1O; InChIKey GXYLOXCSJFJFKA-IOSLPCCCSA-N

Synonyms: 5'-Deoxy-5'-methylthioinosine; 5'-deoxy-5'-(methylsulfanyl)inosine; 5'-deoxy-5'-methylthioinosine; 9-(5-S-methyl-5-thio-beta-D-ribofuranosyl)-9H-purin-6-ol; S-methyl-5'-thioinosine; S-Methyl-5'-thioinosine; S-methyl-5'-methylthioinosine

KEGG C19787; MetaCyc 5-METHYLTHIOINOSINE; ChEBI 48595

Formed in:
- H2O + H+ + 5-Methylthioadenosine => NH3 + 5'-S-Methyl-5'-thioinosine (rxn16503, EC 3.5.4.31)
Consumed in:
- Phosphate + 5'-S-Methyl-5'-thioinosine <=> HYXN + methylthioribose-1-phosphate (rxn16511, EC 2.4.2.44)